MNXR104673: Triacylglycerol acylhydrolase (16:0/18:1(9Z)/18:1(11Z))

Reaction: (9Z)-octadecenoate + 1,2-Diacyl-sn-glycerol (1-hexadecanoyl,2-(9Z)-octadecenoyl, 16:0/18:1(9Z)) = Triacylglycerol (16:0/18:1(9Z)/18:1(11Z)) + H2O
Not balanced or not checked.
Compounds:
- (9Z)-octadecenoate (MNXM1364393; chebi:30823), C18H33O2, charge -1, SMILES CCCCCCCC/C=C\CCCCCCCC(=O)[O-]
- 1,2-Diacyl-sn-glycerol (1-hexadecanoyl,2-(9Z)-octadecenoyl, 16:0/18:1(9Z)) (MNXM145574; biggM:12dgr1601819Z)
- Triacylglycerol (16:0/18:1(9Z)/18:1(11Z)) (MNXM728755; biggM:tag1601819Z18111Z)
- H2O (WATER; mnx:WATER), H2O, charge 0, SMILES [H]O[H]

The same reaction in each source database:
- BiGG TAGAH1601819Z18111Z (Triacylglycerol acylhydrolase (16:0/18:1(9Z)/18:1(11Z))): H+ + Octadecenoate (n-C18:1) + 1,2-Diacyl-sn-glycerol (1-hexadecanoyl,2-(9Z)-octadecenoyl, 16:0/18:1(9Z)) = H2O H2O + Triacylglycerol (16:0/18:1(9Z)/18:1(11Z))
